Caption: Graphical representation of the three causal models evaluated, together with the associated statistics and the partial correlation coefficient for each pathway (±1 s.e.). Tmed = annual mean temperature. The log10 of BMR, Cmin and mb were used in this analysis. Total number of observations = 127. p-values were smaller than 0.01 for all partial correlations (except for those between Tmed and mb).
Paper: Thermal conductance and basal metabolic rate are part of a coordinated system for heat transfer regulation. Daniel E. Naya, et al. Proc Biol Sci. 2013 Sep 22;280(1767):20131629. PMC3735268, F2
Pathway figure: Graphical representation of the three causal models evaluated, together with the associated statistics and the partial correlation coefficient for each pathway (±1 s.e.)
